PINCR (Homo sapiens): relations recorded in Comparative Toxicogenomics Database
Pathway Commons computed the links between genes from records about chemicals. Many just mean that two genes share a chemical or a treatment in the cited papers.

PINCR controls expression of COL7A1 [PMID 33656867]; IL1RL1 [PMID 33656867]; PALS2 [PMID 33656867]; ZNF503 [PMID 33656867]; ZNF662 [PMID 33656867].
PINCR is affected by O-methyleugenol [PMID 32234424]; benzo[a]pyrene [PMID 32234424]; bisphenol A [PMID 33670352]; reactive oxygen species [PMID 33656867]; sodium arsenite [PMID 29301061].